plumbagin
Rattus norvegicus, Comparative Toxicogenomics Database, MeSH C014758

Plumbagin results in decreased expression of mRNA:
- Cyp19a1, Fshr, Pgr, Tesk1 (PMID 34302802)

Plumbagin results in increased activity of protein:
- Casp3, Casp9 (PMID 34302802)

Plumbagin results in decreased expression of protein:
- Bcl2 (PMID 34302802)

Plumbagin results in decreased activity of protein:
- Dhodh (PMID 10658902)

Plumbagin results in increased expression of protein:
- Tp53 (PMID 34302802)

Interactions in context:
- plumbagin inhibits the reaction [Doxorubicin results in increased phosphorylation of AKT1 protein] (PMID 32691977)
- plumbagin inhibits the reaction [Doxorubicin results in increased expression of BAD protein] (PMID 32691977)
- NFE2L2 protein mutant form affects the reaction [plumbagin inhibits the reaction [[Oxygen deficiency co-treated with Glucose deficiency] results in increased activity of CASP3 protein]] (PMID 20028456)
- plumbagin inhibits the reaction [Doxorubicin results in increased expression of CASP3 protein] (PMID 32691977)
- plumbagin inhibits the reaction [[Oxygen deficiency co-treated with Glucose deficiency] results in increased activity of CASP3 protein] (PMID 20028456)
- plumbagin inhibits the reaction [Doxorubicin results in decreased expression of CAT protein] (PMID 32691977)
- plumbagin inhibits the reaction [Doxorubicin results in increased expression of CCL2 protein] (PMID 32691977)
- plumbagin inhibits the reaction [Doxorubicin results in increased expression of FABP3 protein] (PMID 32691977)
- plumbagin inhibits the reaction [Streptozocin results in increased activity of G6PC1 protein] (PMID 22960630)
- plumbagin inhibits the reaction [Streptozocin results in decreased activity of HK1 protein] (PMID 22960630)
- plumbagin promotes the reaction [Doxorubicin results in increased expression of HMOX1 mRNA] (PMID 32691977)
- plumbagin inhibits the reaction [Doxorubicin results in increased expression of IFNG protein] (PMID 32691977)
- plumbagin inhibits the reaction [Streptozocin results in decreased expression of INS1 protein] (PMID 22960630)
- plumbagin inhibits the reaction [Doxorubicin results in increased expression of NPPB protein] (PMID 32691977)
- plumbagin inhibits the reaction [Doxorubicin results in decreased phosphorylation of PTEN protein] (PMID 32691977)
- plumbagin inhibits the reaction [Doxorubicin results in increased expression of PYGB protein] (PMID 32691977)
- plumbagin inhibits the reaction [Streptozocin results in decreased expression of SLC2A4 mRNA] (PMID 22960630)
- plumbagin inhibits the reaction [Streptozocin results in decreased expression of SLC2A4 protein] (PMID 22960630)
- plumbagin inhibits the reaction [Doxorubicin results in increased expression of TGFB1 protein] (PMID 32691977)
- plumbagin inhibits the reaction [Doxorubicin results in increased expression of TNNI3 protein] (PMID 32691977)

Effects on cell and tissue processes:
- plumbagin results in increased ATP hydrolysis activity, in Mitochondria (PMID 34302802)
- plumbagin inhibits the reaction [[Doxorubicin affects glutathione metabolic process] which results in decreased abundance of Glutathione], in Serum (PMID 32691977)
- plumbagin affects lipid catabolic process, in Testis (PMID 34302802)
- [plumbagin affects lipid catabolic process] which results in increased abundance of Thiobarbituric Acid Reactive Substances, in Testis (PMID 34302802)
- plumbagin inhibits the reaction [[Doxorubicin affects lipid catabolic process] which results in increased abundance of Thiobarbituric Acid Reactive Substances], in Heart (PMID 32691977)
- plumbagin inhibits the reaction [Doxorubicin affects regulation of heart rate], in Heart (PMID 32691977)
- plumbagin inhibits the reaction [Doxorubicin affects regulation of systemic arterial blood pressure], in Arteries (PMID 32691977)
- plumbagin results in decreased spermatogenesis, in Testis (PMID 34302802)
- plumbagin results in decreased sperm motility, in Testis (PMID 34302802)
